HSP60 participates in the anti-glioma effects of curcumin
HSP60 participates in the anti-glioma effects of curcumin. Fengchen Bi, et al. Exp Ther Med. 2021 Mar;21(3):204. PMC7818524, F7

Schematic illustration showing the translocation of HSP60 from the mitochondria to the extracellular space of U87 cells and activation of the TLR-4 signaling pathway TLR-4, Toll-like receptor 4; MYD88, myeloid differentiation primary response 88; HSP60, heat shock protein 60; HSF-1, heat shock factor-1; mito, mitochondria.

Text mining of the figure suggests these Homo sapiens genes: HSPD1, TLR4, HSF1, MYD88, TP53, NFKB1, NFKB2, REL, RELA, RELB
